(25R)-3alpha,7alpha-dihydroxy-5beta-cholestan-26-al (cpd22726) in ModelSEED biochemistry

formula C27H46O3, charge 0, mass 418.0; SMILES C[C@H](CCC[C@@H](C)C=O)[C@H]1CC[C@H]2[C@@H]3[C@H](O)C[C@@H]4C[C@H](O)CC[C@]4(C)[C@H]3CC[C@]12C; InChIKey YWGOKHMOJTZGBN-WKNWCLFJSA-N

MetaCyc CPD-10587

Formed in:
- NAD + (25R)-5beta-cholestane-3alpha,7alpha,26-triol <=> NADH + H+ + (25R)-3alpha,7alpha-dihydroxy-5beta-cholestan-26-al (rxn25881, EC 1.1.1.161)
- O2 + 2 H+ + (25R)-5beta-cholestane-3alpha,7alpha,26-triol + 2 Reduced-adrenal-ferredoxins <=> 2 H2O + (25R)-3alpha,7alpha-dihydroxy-5beta-cholestan-26-al + 2 Oxidized-adrenal-ferredoxins (rxn44623)
Consumed in:
- H2O + NAD + (25R)-3alpha,7alpha-dihydroxy-5beta-cholestan-26-al => NADH + 2 H+ + 3alpha,7alpha-Dihydroxy-5beta-cholestanate (rxn25882, EC 1.2.1.40)
- O2 + H+ + (25R)-3alpha,7alpha-dihydroxy-5beta-cholestan-26-al + 2 Reduced-adrenal-ferredoxins <=> H2O + 3alpha,7alpha-Dihydroxy-5beta-cholestanate + 2 Oxidized-adrenal-ferredoxins (rxn42768)